A Model for Circadian Rhythms in Drosophila Incorporating the Formation of a Complex between the PER and TIM Proteins (CellML model, repository NSR-Physiome/JSim)

Publication: PMID 9486845

This is an import for the model "leloup_1998a_1.1model.cellml". It is used to define a reoccuring structure within the model and may be used for multiple equations in the model. This file is known to run only in OpenCell in conjunction with the base file.

Component interface
  values: Y_1 = Y_1init nanomolar
  d(Y_1)/dtime = V_1 * Y_0 / (K_1 + Y_0) - V_2 * Y_1 / (K_2 + Y_1) - V_3 * Y_1 / (K_3 + Y_1) + V_4 * Y_2 / (K_4 + Y_2) - k_d * Y_1